Reaction: alpha-NADH + H(+) + O2 = H2O2 + NAD(+)
Mass and charge balanced.
Compounds:
- alpha-NADH (MNXM146525; chebi:77176), C21H27N7O14P2, charge -2, SMILES NC(=O)C1=CN([C@H]2O[C@H](COP(=O)([O-])OP(=O)([O-])OC[C@H]3O[C@@H](N4C=NC5=C4N=CN=C5N)[C@H](O)[C@@H]3O)[C@@H](O)[C@H]2O)C=CC1
- H(+) (MNXM1; mnx:PROTON), H, charge 1, SMILES [H+]
- O2 (MNXM735438; chebi:15379), O2, charge 0, SMILES O=O
- H2O2 (MNXM732620; chebi:16240), H2O2, charge 0, SMILES [H]OO[H]
- NAD(+) (MNXM8; chebi:57540), C21H26N7O14P2, charge -1, SMILES NC(=O)C1=CC=C[N+]([C@@H]2O[C@H](COP(=O)([O-])OP(=O)([O-])OC[C@H]3O[C@@H](N4C=NC5=C4N=CN=C5N)[C@H](O)[C@@H]3O)[C@@H](O)[C@H]2O)=C1

The same reaction in each source database:
- KEGG: alpha-NADH + H+ + Oxygen <=> NAD+ + Hydrogen peroxide
- ModelSEED: O2 + H+ + alpha-NADH = NAD + H2O2

Names: NADH:oxygen oxidoreductase (H2O2-forming, epimerising); renalase
EC numbers: 1.6.3.5 (renalase)
Source identifiers: KEGG R10635, ModelSEED rxn40383
MetaNetX MNXR113959
